EC 2.7.1.24: dephospho-CoA kinase (BRENDA) (part 1 of 2)
Reaction: ATP + 3'-Dephospho-CoA = ADP + CoA
Class: Transferases > Transferring phosphorus-containing groups > Phosphotransferases with an alcohol group as acceptor
Synonyms: 3'-dephospho-CoA kinase, CoaE, coenzyme A synthase, dephosphocoenzyme A, dephosphocoenzyme A kinase, dephosphocoenzyme A kinase (phosphorylating), DPCK, kinase, dephosphocoenzyme A (phosphorylating), More
BRENDA pathways: coenzyme A metabolism
KEGG pathways: Pantothenate and CoA biosynthesis
MetaCyc pathways: coenzyme A biosynthesis I (bacteria); coenzyme A biosynthesis II (eukaryotic)

Brohn, F.H.; Trager, W. Coenzyme A requirement of malaria parasites: enzymes of coenzyme A biosynthesis in normal duck erythrocytes and erythrocytes infected with Plasmodium lophurae (1975), Proc. Natl. Acad. Sci. USA, 72, 2456-2458.
Organisms: Anas platyrhynchos, no activity in Plasmodium lophurae
Protein: duck [Anas platyrhynchos]
Substrates and products: ATP + dephospho-CoA -> ADP + CoA [Anas platyrhynchos]
Specific activity: specific activity per mg hemoglobin [Anas platyrhynchos]
Localisation: cytosol [Anas platyrhynchos]
Source tissue: erythrocyte (normal and Plasmodium lophurae-infected) [Anas platyrhynchos]
Temperature optimum: 41 °C (assay at) [Anas platyrhynchos]

Nishimura, N.; Kakimoto, T.; Chibata, I. Mechanism of coenzyme A biosynthesis by Sarcina lutea (1983), J. Ferment. Technol., 61, 95-99.
Organisms: Micrococcus luteus
Natural substrates and products: ATP + dephospho-CoA -> ADP + CoA
Metals and ions: Mg2+ (requirement)
Localisation: cytosol

Hoagland, M.B.; Novelli, G.D. Biosynthesis of coenzyme A from phosphopantetheine from pantothenate (1954), J. Biol. Chem., 207, 767-773.
Organisms: Columba sp., Rattus norvegicus, Sus scrofa
Substrates and products: ATP + dephospho-CoA -> ADP + CoA [Rattus norvegicus, Sus scrofa, Columba sp.]
Metals and ions: H2S (activation, in vitro) [Rattus norvegicus, Sus scrofa, Columba sp.]; Mg2+ (requirement) [Rattus norvegicus, Sus scrofa, Columba sp.]; Mg2+ (2 mM) [Rattus norvegicus, Sus scrofa, Columba sp.]
Activators (+): cysteine (activation) [Rattus norvegicus, Sus scrofa, Columba sp.]; cysteine (in vitro) [Rattus norvegicus, Sus scrofa, Columba sp.]
Localisation: cytosol [Rattus norvegicus, Sus scrofa, Columba sp.]; mitochondrion [Rattus norvegicus, Sus scrofa, Columba sp.]
Source tissue: liver [Rattus norvegicus, Sus scrofa, Columba sp.]
pH optimum: 9 [Rattus norvegicus, Sus scrofa, Columba sp.]
Temperature optimum: 37 °C (assay at) [Rattus norvegicus, Sus scrofa, Columba sp.]
Storage: frozen, partially purified preparation, quite stable [Sus scrofa]
Purification: partial [Sus scrofa]

Novelli, G.D. Enzymatic synthesis and structure of CoA (1953), Fed. Proc., 12, 675-681.
Organisms: Columba sp., Rattus norvegicus, Sus scrofa
Natural substrates and products: ATP + dephospho-CoA -> ADP + CoA [Rattus norvegicus, Sus scrofa, Columba sp.]
Metals and ions: Mg2+ (requirement) [Rattus norvegicus, Sus scrofa, Columba sp.]

Abiko, Y. Pantothenic acid and coenzyme A: dephospho-CoA pyrophosphorylase and dephospho-CoA kinase as a possible bifunctional enzyme complex (ATP: pantetheine-4'-phosphate adenylyltransferase, ec 2.7.7.3 and ATP: dehospho-CoA 3'phosphotransferase, ec 2.7.1.24) (1970), Methods Enzymol., 18A, 358-364.
Organisms: Rattus norvegicus
Substrates and products: ATP + dephospho-CoA -> ADP + CoA (specific); ATP + dephospho-CoA -> ADP + CoA (no substrates are 3'-dephospho-alpha-carboxy-CoA)
Metals and ions: Mg2+ (requirement); Mg2+ (0.5 mM)
Activators (+): cysteine (requirement)
Inhibitors (-): deoxycholate (inactivation, 0.2%)
KM: 0.12 mM for dephospho-CoA; 0.36 mM for ATP
Specific activity: 0.346 µmol/min/mg
Localisation: cytosol
Source tissue: liver
pH optimum: 10
Temperature optimum: 37 °C (assay at)
pH stability: 5.5 (2 min at 46°C, inactivation); 6.7 (t1/2 at 46°C: 2 min); 10 (2 min at 46°C, 10% loss of activity)
Thermal stability: 40 °C (2 min, partially inactivated); 46 °C (t1/2: 2 min at pH 6.7, pH 10: 10% loss of activity, pH 5.5: 2 min, inactivation); 50 °C (2 min, inactivation)

Worrall, D.M.; Tubbs, P.K. A bifunctional enzyme complex in coenzyme A biosynthesis: purification of pantetheine phosphate adenylyltransferase and dephospho-CoA kinase (1983), Biochem. J., 215, 153-157.
Organisms: Sus scrofa
Substrates and products: ATP + dephospho-CoA -> ADP + CoA
Specific activity: 3.68 µmol/min/mg
Localisation: cytosol
Source tissue: liver
Subunits: dimer (2 * 57000, SDS-PAGE)
Molecular weight: 57000 Da (2 * 57000, SDS-PAGE); 115000 Da (gel filtration)
Temperature optimum: 30 °C (assay at)
pI: 5.75
Storage: -20°C, 0.5 mg protein/ml, at least 1 month
Names used: bifunctional enzyme with phosphopantetheine adenylyltransferase activity, EC 2.7.7.3, and dephospho-CoA kinase activity, EC 2.7.1.24; bifunctional enzyme is termed CoA-synthetase

Worrall, D.M.; Lambert, S.F.; Tubbs, P.K. Limited proteolysis of pig liver CoA synthase: evidence for subunit identity (1985), FEBS Lett., 187, 277-279.
Organisms: Sus scrofa
Substrates and products: ATP + dephospho-CoA -> ADP + CoA
Source tissue: liver
Subunits: dimer (2 * 61000, SDS-PAGE, subunit structure)
Molecular weight: 61000 Da (2 * 61000, SDS-PAGE, subunit structure); 118000 Da (gel filtration)
Names used: bifunctional enzyme with phosphopantetheine adenylyltransferase activity, EC 2.7.7.3, and dephospho-CoA kinase activity, EC 2.7.1.24; bifunctional enzyme is termed CoA-synthetase

Skrede, S.; Halvorsen, O. Mitochondrial biosynthesis of coenzyme A (1979), Biochem. Biophys. Res. Commun., 91, 1536-1542.
Organisms: Rattus norvegicus
Protein: male Wistar
Substrates and products: ATP + dephospho-CoA -> ADP + CoA
Metals and ions: Mg2+ (requirement)
KM: 0.01 mM for dephospho-CoA (mitochondrial enzyme); 0.05 mM for ATP; 0.1 mM for ATP (cytosolic enzyme)
Localisation: cytosol; mitochondrion (inner membrane)
Source tissue: liver
pH optimum: 8.5 (broad)
Temperature optimum: 30 °C (assay at)

Skrede, S.; Halvorsen, O. Mitochondrial pantetheinephosphate adenylyltransferase and dephospho-CoA kinase (1983), Eur. J. Biochem., 131, 57-63.
Organisms: Rattus norvegicus
Protein: male Wistar
Natural substrates and products: ATP + dephospho-CoA -> ADP + CoA (involved in coenzyme A biosynthesis, last irreversible reaction)
Substrates and products: ATP + dephospho-CoA => ADP + CoA
Metals and ions: Mg2+ (requirement); Mg2+ (Km-value: 0.5 mM)
Inhibitors (-): coenzyme A
KM: 0.01 mM for dephospho-CoA
Localisation: cytosol; mitochondrion (intramitochondrial localization)
Source tissue: liver
pH optimum: 9

Martin, D.P.; Drueckhammer, D.G. Separate enzymes catalyze the final two steps of coenzyme A biosynthesis in Brevibacterium ammoniagenes: purification of pantetheine phosphate adenylyltransferase (1993), Biochem. Biophys. Res. Commun., 192, 1155-1161.
Organisms: Corynebacterium ammoniagenes
Natural substrates and products: ATP + dephospho-CoA -> ADP + CoA
Specific activity: 0.038 µmol/min/mg
Localisation: cytosol
Purification: partial, distinct from EC 2.7.7.3

Aghajanian, S.; Worrall, D.M. Identification and characterization of the gene encoding the human phosphopantetheine adenylyltransferase and dephospho-CoA kinase bifunctional enzyme (CoA synthase) (2002), Biochem. J., 365, 13-18.
Organisms: Homo sapiens, Sus scrofa
Protein: COASY (Q13057) (gene ppat/dpck, bifunctional enzyme with phosphopantetheine adenylyltransferase and dephospho-CoA kinase activities, termed CoA synthase) [Homo sapiens]; COASY (Q8MIR4) (bifunctional enzyme with phosphopantetheine adenylyltransferase and dephospho-CoA kinase activities) [Sus scrofa]
Substrates and products: ATP + dephospho-CoA -> ADP + CoA [Homo sapiens, Sus scrofa]
KM: 0.0041 mM for dephospho-CoA (native enzyme, pH 8.0, 25°C) [Sus scrofa]; 0.0052 mM for dephospho-CoA (recombinant enzyme, pH 8.0, 25°C) [Homo sapiens]; 0.19 mM for ATP (recombinant enzyme, pH 8.0, 25°C) [Homo sapiens]; 0.33 mM for ATP (recombinant enzyme, pH 8.0, 25°C) [Sus scrofa]
Localisation: cytosol [Sus scrofa]
Source tissue: Hep-G2 cell [Homo sapiens]; liver [Sus scrofa]
Subunits: monomer (1 * 60000, SDS-PAGE) [Sus scrofa]
Molecular weight: 60000 Da (1 * 60000, SDS-PAGE) [Sus scrofa]; 62000 Da (recombinant enzyme, gel filtration) [Homo sapiens]; 62000 Da (wild-type enzyme, gel filtration) [Sus scrofa]
pH optimum: 8 (assay at) [Homo sapiens, Sus scrofa]
Temperature optimum: 25 °C (assay at) [Homo sapiens, Sus scrofa]
Cloning: gene ppat/dpck encoding bifunctional enzyme with phosphopantetheine adenylyltransferase and dephospho-CoA kinase activity, located on chromosome 17q12-21, DNA sequence determination and analysis, expression in Escherichia coli BL21(DE3) [Homo sapiens]
Purification: recombinant from Escherichia coli [Homo sapiens]
Names used: DPCK [Homo sapiens]; bifunctional enzyme is termed CoA synthase [Homo sapiens]; bifunctional enzyme with phosphopantetheine adenylyltransferase activity, EC 2.7.7.3, and dephospho-CoA kinase activity, EC 2.7.1.24 [Homo sapiens, Sus scrofa]

Wang, T.P.; Kaplan, N.O. Kinases for the synthesis of coenzyme A and triphosphopyridine nucleotide (1954), J. Biol. Chem., 206, 311-325.
Organisms: Anas platyrhynchos, Columba sp.
Protein: duck [Anas platyrhynchos]
Substrates and products: ATP + dephospho-CoA -> ADP + CoA (specific) [Anas platyrhynchos, Columba sp.]; ATP + dephospho-CoA -> ADP + CoA (ITP or ADP are no substrates) [Anas platyrhynchos, Columba sp.]; assay method: arsenolysis of dephospho-CoA, formation of CoA [Anas platyrhynchos, Columba sp.]
Cofactors: ATP (requirement) [Anas platyrhynchos, Columba sp.]
Metals and ions: Mg2+ (requirement) [Anas platyrhynchos, Columba sp.]
Activators (+): cysteine (activation) [Anas platyrhynchos, Columba sp.]; cysteine (requirement) [Anas platyrhynchos, Columba sp.]
Inhibitors (-): no inhibition by F- with or without phosphate, adenosine, 2-, 3- or 5-adenylic acids, ADP, NAD+, NADH, deamino-NAD+, adenosine diphosphate ribose [Columba sp.]
KM: 0.003 mM for dephospho-CoA (pH 8.2, 37°C) [Columba sp.]
Localisation: mitochondrion [Anas platyrhynchos, Columba sp.]
Source tissue: liver [Anas platyrhynchos, Columba sp.]
pH optimum: 8.2 (assay at) [Columba sp.]
Temperature optimum: 37 °C (assay at) [Anas platyrhynchos, Columba sp.]
Stability: stable to repeated freeze-thawing cycles [Columba sp.]
Storage: -15°C, partially purified preparation, at least 2 months [Columba sp.]
Purification: 4.5fold from liver acetone powder [Columba sp.]

Mishra, P.; Park, P.K.; Drueckhammer, D.G. Identification of yacE (coaE) as the structural gene for dephosphocoenzyme A kinase in Escherichia coli K-12 (2001), J. Bacteriol., 183, 2774-2778.
Organisms: Corynebacterium ammoniagenes, Escherichia coli
Protein: gene coaE [Corynebacterium ammoniagenes]; coaE (P0A6I9) (gene caoE, formerly yacE) [Escherichia coli]
Natural substrates and products: ATP + dephospho-CoA -> ADP + CoA (last step of coenzyme A biosynthesis: phosphorylation of the 3'-OH group of the ribose sugar moiety) [Corynebacterium ammoniagenes]
Substrates and products: ATP + dephospho-CoA => ADP + CoA [Corynebacterium ammoniagenes, Escherichia coli]
KM: 0.14 mM for ATP (native wild-type enzyme, pH 8.5, 25°C) [Corynebacterium ammoniagenes]; 0.76 mM for dephospho-CoA (native wild-type enzyme, pH 8.5, 25°C) [Corynebacterium ammoniagenes]
Specific activity: 6.5 µmol/min/mg (purified native wild-type enzyme) [Corynebacterium ammoniagenes]; 22 µmol/min/mg (purified recombinant wild-type enzyme) [Corynebacterium ammoniagenes]
Subunits: 1 * 22600, deduced from DNA sequence [Escherichia coli]; monomer (1 * 22200, recombinant wild-type enzyme, SDS-PAGE) [Corynebacterium ammoniagenes]; monomer (1 * 25000, native wild-type enzyme, SDS-PAGE) [Corynebacterium ammoniagenes]
Molecular weight: 22200 Da (recombinant enzyme, gel filtration) [Corynebacterium ammoniagenes]; 22600 Da (1 * 22600, deduced from DNA sequence) [Escherichia coli]; 25000 Da (native enzyme, gel filtration) [Corynebacterium ammoniagenes]
pH optimum: 8.5 [Escherichia coli]; 8.5 (recombinant enzyme, broad) [Corynebacterium ammoniagenes]
Temperature optimum: 25 °C (assay at) [Corynebacterium ammoniagenes]
Cloning: gene coaE, DNA sequence determination and analysis, overexpression in Escherichia coli strain W3110 [Corynebacterium ammoniagenes]; gene yacE, DNA sequence analysis [Escherichia coli]
Purification: native wild-type enzyme, 2800fold to homogeneity [Corynebacterium ammoniagenes]; recombinant wild-type from Escherichia coli W3110, 22fold [Corynebacterium ammoniagenes]

O'Toole, N.; Barbosa, J.A.; Li, Y.; Hung, L.W.; Matte, A.; Cygler, M. Crystal structure of a trimeric form of dephosphocoenzyme A kinase from Escherichia coli (2003), Protein Sci., 12, 327-336.
Organisms: Escherichia coli
Reaction and mechanism: ATP + 3'-dephospho-CoA = ADP + CoA (active site, mechanism)
Natural substrates and products: ATP + dephospho-CoA -> ADP + CoA (final step of coenzyme A biosynthesis)
Substrates and products: ATP + dephospho-CoA -> ADP + CoA
Subunits: enzyme is a monomer in solution, but crystallizes as a tightly packed trimer, in presence of stabilizing sulfate ions the monomeric and trimeric forms build an equilibrium in solution
Molecular weight: 22000 Da (monomeric enzyme form, gel filtration); 66000 Da (trimeric enzyme form, gel filtration)
Crystal structure: hanging drop vapour diffusion method, purified enzyme in 20 mM Tris-HCl, pH 7.5, 0.2 M NaCl, 5% glycerol v/v, 10 mM DTT, from droplets of equal volume of protein solution and reservoir solution, reservoir solution: 20% w/v PEG 8K, 50 mM cacodylate, pH 6.5, 0.2 M (NH4)2SO4, 5% glycerol v/v, 21°C, within 4 days to 2 weeks, X-ray and light scattering structure determination and analysis
Cloning: gene coaE, expression as His-tagged protein in strain DL41
Purification: recombinant His-tagged enzyme from strain DL41
Names used: DPCK

Obmolova, G.; Teplyakov, A.; Bonander, N.; Eisenstein, E.; Howard, A.J.; Gilliland, G.L. Crystal structure of dephospho-coenzyme A kinase from Haemophilus influenzae (2001), J. Struct. Biol., 136, 119-125.
Organisms: Haemophilus influenzae
Protein: coaE (P44920)
Reaction and mechanism: ATP + 3'-dephospho-CoA = ADP + CoA (active site, mechanism)
Natural substrates and products: ATP + dephospho-CoA -> ADP + CoA (last step of coenzyme A biosynthesis: phosphorylation of the 3'-OH group of the ribose sugar moiety)
Substrates and products: ATP + dephospho-CoA -> ADP + CoA
Crystal structure: in complex with ATP, structure determination and analysis

Seto, A.; Murayama, K.; Toyama, M.; Ebihara, A.; Nakagawa, N.; Kuramitsu, S.; Shirouzu, M.; Yokoyama, S. ATP-induced structural change of dephosphocoenzyme A kinase from Thermus thermophilus HB8 (2005), Proteins, 58, 235-242.
Organisms: Thermus thermophilus, Thermus thermophilus HB8 / ATCC 27634 / DSM 579
Natural substrates and products: ATP + dephospho-CoA -> ADP + CoA (final step of coenzyme A biosynhesis) [Thermus thermophilus, Thermus thermophilus HB8 / ATCC 27634 / DSM 579]
Substrates and products: ATP + dephospho-CoA -> ADP + CoA [Thermus thermophilus, Thermus thermophilus HB8 / ATCC 27634 / DSM 579]
Subunits: trimer (3 * 22700, three monomers in an asymmetric unit, crystal structure analysis, monomer weight calculated from the deduced amino acid sequence) [Thermus thermophilus]
Molecular weight: 22700 Da (3 * 22700, three monomers in an asymmetric unit, crystal structure analysis, monomer weight calculated from the deduced amino acid sequence) [Thermus thermophilus]
Crystal structure: hanging drop vapor diffusion method [Thermus thermophilus]
Cloning: expressed in Escherichia coli B834(DE3) [Thermus thermophilus]
Purification: recombinant enzyme [Thermus thermophilus]

Wadler, C.; Cronan, J.E. Dephospho-CoA kinase provides a rapid and sensitive radiochemical assay for coenzyme A and its thioesters (2007), Anal. Biochem., 368, 17-23.
Organisms: Aquifex aeolicus, Escherichia coli, Homo sapiens
Substrates and products: ATP + dephospho-CoA -> ADP + CoA [Escherichia coli, Aquifex aeolicus]
Cofactors: ATP [Escherichia coli, Aquifex aeolicus]
Specific activity: 145.5 units/mg [Aquifex aeolicus]
Cloning: expressed in Escherichia coli strain BL21(DE3) [Escherichia coli, Aquifex aeolicus]
Application: analysis (dephospho-CoA kinase provides a rapid and sensitive radiochemical assay for coenzyme A and its thioesters. The DPCK method can be applied accurately to pools of CoA metabolites isolated from cellular material) [Escherichia coli, Homo sapiens, Aquifex aeolicus]
Names used: DPCK [Escherichia coli, Homo sapiens, Aquifex aeolicus]

Hwang, Y.; Ganguly, S.; Ho, A.K.; Klein, D.C.; Cole, P.A. Enzymatic and cellular study of a serotonin N-acetyltransferase phosphopantetheine-based prodrug (2007), Bioorg. Med. Chem., 15, 2147-2155.
Organisms: Homo sapiens
Substrates and products: ATP + dephospho-CoA -> ADP + CoA; ATP + dephospho-tryptamine-CoA -> ADP + tryptamine-CoA
Cofactors: ATP
Names used: DPCK

Gudkova, D.; Panasyuk, G.; Nemazanyy, I.; Zhyvoloup, A.; Monteil, P.; Filonenko, V.; Gout, I. EDC4 interacts with and regulates the dephospho-CoA kinase activity of CoA synthase (2012), FEBS Lett., 586, 3590-3595.
Organisms: Homo sapiens
Substrates and products: ATP + 3'-dephospho-CoA -> ADP + CoA
Inhibitors (-): EDC4 (EDC4 is also known as Ge-1, Hedls, RCD-8. EDC4 strongly inhibits the dephospho-CoA kinase activity of coenzyme A synthase in vitro)
Source tissue: HEK-293 cell
Names used: coenzyme A synthase (a bifunctional enzyme that also shows dephosphocoenzyme A kinase activity); dephosphocoenzyme A kinase

Walia, G.; Gajendar, K.; Surolia, A. Identification of critical residues of the mycobacterial dephosphocoenzyme A kinase by site-directed mutagenesis (2011), PLoS ONE, 6, e15228.
Organisms: Mycobacterium tuberculosis
Protein: coaE (P9WPA3)
Substrates and products: ATP + 3'-dephospho-CoA -> ADP + CoA
KM: 0.0217 mM for 3'-dephospho-CoA (mutant enzyme D32E, in 50 mM Tris with MgCl2 (10 mM) and KCl (20 mM), pH 8.0, at 25°C); 0.0345 mM for ATP (mutant enzyme D32E, in 50 mM Tris with MgCl2 (10 mM) and KCl (20 mM), pH 8.0, at 25°C); 0.0349 mM for 3'-dephospho-CoA (wild type enzyme, in 50 mM Tris with MgCl2 (10 mM) and KCl (20 mM), pH 8.0, at 25°C); 0.0372 mM for 3'-dephospho-CoA (mutant enzyme G8A, in 50 mM Tris with MgCl2 (10 mM) and KCl (20 mM), pH 8.0, at 25°C); 0.0501 mM for ATP (mutant enzyme D32N, in 50 mM Tris with MgCl2 (10 mM) and KCl (20 mM), pH 8.0, at 25°C); 0.0568 mM for ATP (wild type enzyme, in 50 mM Tris with MgCl2 (10 mM) and KCl (20 mM), pH 8.0, at 25°C); 0.0575 mM for ATP (mutant enzyme D32A, in 50 mM Tris with MgCl2 (10 mM) and KCl (20 mM), pH 8.0, at 25°C); 0.0598 mM for ATP (mutant enzyme G8A, in 50 mM Tris with MgCl2 (10 mM) and KCl (20 mM), pH 8.0, at 25°C); 0.0639 mM for ATP (mutant enzyme L114A, in 50 mM Tris with MgCl2 (10 mM) and KCl (20 mM), pH 8.0, at 25°C); 0.0758 mM for 3'-dephospho-CoA (mutant enzyme K14A, in 50 mM Tris with MgCl2 (10 mM) and KCl (20 mM), pH 8.0, at 25°C); 0.0809 mM for 3'-dephospho-CoA (mutant enzyme L114A, in 50 mM Tris with MgCl2 (10 mM) and KCl (20 mM), pH 8.0, at 25°C); 0.0867 mM for ATP (mutant enzyme K14A, in 50 mM Tris with MgCl2 (10 mM) and KCl (20 mM), pH 8.0, at 25°C); 0.0877 mM for 3'-dephospho-CoA (mutant enzyme D32N, in 50 mM Tris with MgCl2 (10 mM) and KCl (20 mM), pH 8.0, at 25°C); 0.181 mM for 3'-dephospho-CoA (mutant enzyme R140K, in 50 mM Tris with MgCl2 (10 mM) and KCl (20 mM), pH 8.0, at 25°C); 0.501 mM for 3'-dephospho-CoA (mutant enzyme D32A, in 50 mM Tris with MgCl2 (10 mM) and KCl (20 mM), pH 8.0, at 25°C)
kcat: 0.0017 s-1 for 3'-dephospho-CoA (mutant enzyme D32A, in 50 mM Tris with MgCl2 (10 mM) and KCl (20 mM), pH 8.0, at 25°C); 0.0076 s-1 for 3'-dephospho-CoA (mutant enzyme R140K, in 50 mM Tris with MgCl2 (10 mM) and KCl (20 mM), pH 8.0, at 25°C); 0.014 s-1 for ATP (mutant enzyme D32A, in 50 mM Tris with MgCl2 (10 mM) and KCl (20 mM), pH 8.0, at 25°C); 0.0192 s-1 for ATP (mutant enzyme L114A, in 50 mM Tris with MgCl2 (10 mM) and KCl (20 mM), pH 8.0, at 25°C); 0.0255 s-1 for 3'-dephospho-CoA (mutant enzyme K14A, in 50 mM Tris with MgCl2 (10 mM) and KCl (20 mM), pH 8.0, at 25°C); 0.0257 s-1 for 3'-dephospho-CoA (mutant enzyme G8A, in 50 mM Tris with MgCl2 (10 mM) and KCl (20 mM), pH 8.0, at 25°C); 0.0293 s-1 for 3'-dephospho-CoA (wild type enzyme, in 50 mM Tris with MgCl2 (10 mM) and KCl (20 mM), pH 8.0, at 25°C); 0.0327 s-1 for 3'-dephospho-CoA (mutant enzyme D32E, in 50 mM Tris with MgCl2 (10 mM) and KCl (20 mM), pH 8.0, at 25°C); 0.0334 s-1 for 3'-dephospho-CoA (mutant enzyme D32N, in 50 mM Tris with MgCl2 (10 mM) and KCl (20 mM), pH 8.0, at 25°C); 0.039 s-1 for ATP (mutant enzyme K14A, in 50 mM Tris with MgCl2 (10 mM) and KCl (20 mM), pH 8.0, at 25°C); 0.043 s-1 for ATP (mutant enzyme G8A, in 50 mM Tris with MgCl2 (10 mM) and KCl (20 mM), pH 8.0, at 25°C); 0.0481 s-1 for ATP (wild type enzyme, in 50 mM Tris with MgCl2 (10 mM) and KCl (20 mM), pH 8.0, at 25°C); 0.0569 s-1 for 3'-dephospho-CoA (mutant enzyme L114A, in 50 mM Tris with MgCl2 (10 mM) and KCl (20 mM), pH 8.0, at 25°C); 0.0651 s-1 for ATP (mutant enzyme D32N, in 50 mM Tris with MgCl2 (10 mM) and KCl (20 mM), pH 8.0, at 25°C); 0.067 s-1 for ATP (mutant enzyme D32E, in 50 mM Tris with MgCl2 (10 mM) and KCl (20 mM), pH 8.0, at 25°C)
kcat/KM: 0.00034 mM-1 s-1 for 3'-dephospho-CoA (mutant enzyme D32A, in 50 mM Tris with MgCl2 (10 mM) and KCl (20 mM), pH 8.0, at 25°C); 0.0015 mM-1 s-1 for 3'-dephospho-CoA (mutant enzyme D32E, in 50 mM Tris with MgCl2 (10 mM) and KCl (20 mM), pH 8.0, at 25°C); 0.042 mM-1 s-1 for 3'-dephospho-CoA (mutant enzyme R140K, in 50 mM Tris with MgCl2 (10 mM) and KCl (20 mM), pH 8.0, at 25°C); 0.243 mM-1 s-1 for ATP (mutant enzyme D32A, in 50 mM Tris with MgCl2 (10 mM) and KCl (20 mM), pH 8.0, at 25°C); 0.3 mM-1 s-1 for ATP (mutant enzyme L114A, in 50 mM Tris with MgCl2 (10 mM) and KCl (20 mM), pH 8.0, at 25°C); 0.337 mM-1 s-1 for 3'-dephospho-CoA (mutant enzyme K14A, in 50 mM Tris with MgCl2 (10 mM) and KCl (20 mM), pH 8.0, at 25°C); 0.38 mM-1 s-1 for 3'-dephospho-CoA (mutant enzyme D32N, in 50 mM Tris with MgCl2 (10 mM) and KCl (20 mM), pH 8.0, at 25°C); 0.448 mM-1 s-1 for ATP (mutant enzyme K14A, in 50 mM Tris with MgCl2 (10 mM) and KCl (20 mM), pH 8.0, at 25°C); 0.69 mM-1 s-1 for 3'-dephospho-CoA (mutant enzyme G8A, in 50 mM Tris with MgCl2 (10 mM) and KCl (20 mM), pH 8.0, at 25°C); 0.703 mM-1 s-1 for 3'-dephospho-CoA (mutant enzyme L114A, in 50 mM Tris with MgCl2 (10 mM) and KCl (20 mM), pH 8.0, at 25°C); 0.713 mM-1 s-1 for ATP (mutant enzyme G8A, in 50 mM Tris with MgCl2 (10 mM) and KCl (20 mM), pH 8.0, at 25°C); 0.838 mM-1 s-1 for 3'-dephospho-CoA (wild type enzyme, in 50 mM Tris with MgCl2 (10 mM) and KCl (20 mM), pH 8.0, at 25°C); 0.847 mM-1 s-1 for ATP (wild type enzyme, in 50 mM Tris with MgCl2 (10 mM) and KCl (20 mM), pH 8.0, at 25°C); 1.3 mM-1 s-1 for ATP (mutant enzyme D32N, in 50 mM Tris with MgCl2 (10 mM) and KCl (20 mM), pH 8.0, at 25°C); 1.93 mM-1 s-1 for ATP (mutant enzyme D32E, in 50 mM Tris with MgCl2 (10 mM) and KCl (20 mM), pH 8.0, at 25°C)
Variants: D32A (the mutant shows a catalytic efficiency of only 5% of the native enzyme); D32E (the mutant shows increased catalytic efficiency compared to the wild type enzyme); D32N (the mutant shows an almost 2.54times increased Km value for 3'-dephospho-CoA compared to the wild type enzyme. The absence of magnesium completely ablates activity for the D32N mutant); G8A (this mutation does not change either the Km or the Kcat of the reaction considerably); K14A (the substitution affects the kinetic parameters of the reaction resulting in a mere 19% reduction in the Kcat of the enzyme, the mutant demonstrates a 50% increase in the Km for ATP); L114A (the mutation results in a decrease in the affinity of the enzyme for the acceptor substrate); R140A (this mutation completely abolishes kinetic activity); R140K (the mutation results in a dramatic loss of catalytic activity)
Cloning: expressed in Escherichia coli BL21(DE3) cells
Names used: CoaE; dephosphocoenzyme A kinase

Walia, G.; Surolia, A. Insights into the regulatory characteristics of the mycobacterial dephosphocoenzyme A kinase: implications for the universal CoA biosynthesis pathway (2011), PLoS ONE, 6, e21390.
Organisms: Mycobacterium tuberculosis
Substrates and products: ATP + 3'-dephospho-CoA -> ADP + CoA
Inhibitors (-): CTP (enzymatic activity is regulated by CTP which strongly binds the enzyme at a site overlapping that of the leading substrate, dephosphocoenzyme A, thereby obscuring the binding site and limiting catalysis. 16% residual activity at 1 mM CTP)
Subunits: homotrimer (3 * 47000, SDS-PAGE)
Molecular weight: 47000 Da (3 * 47000, SDS-PAGE); 141000 Da (gel filtration)
Names used: CoaE; dephosphocoenzyme A kinase

Yu, D.; Chen, X.; Xu, Z.; Ge, H. Crystallization and preliminary X-ray characterization of the dephospho-CoA kinase from Legionella pneumophila (2014), Acta Crystallogr. Sect. F, 70, 608-610.
Organisms: Legionella pneumophila
Protein: coaE (Q5ZVH3)
Natural substrates and products: ATP + 3'-dephospho-CoA -> ADP + CoA
Subunits: x * 23600, calculated from amino acid sequence
Molecular weight: 23600 Da
Crystal structure: hanging drop vapor diffusion method, using 0.23 M ammonium citrate dibasic, 17.5% (w/v) PEG 3350, 0.01 M ATP, and 5% (v/v) 1,3-butanediol
Cloning: expressed in Escherichia coli Rosetta cells
Purification: nickel-chelating resin column chromatography and Superdex 200 gel filtration
Names used: DPCK

Lee, N.R.; Rimal, H.; Lee, J.H.; Oh, T.J. Characterization of dephosphocoenzyme A kinase from Streptomyces peucetius ATCC27952, and its application for doxorubicin overproduction (2014), J. Microbiol. Biotechnol., 24, 1238-1244.
Organisms: Streptomyces peucetius, Streptomyces peucetius ATCC 27952
Protein: D5MBE3 [Streptomyces peucetius, Streptomyces peucetius ATCC 27952]
Natural substrates and products: ATP + 3'-dephospho-CoA -> ADP + CoA [Streptomyces peucetius, Streptomyces peucetius ATCC 27952]
Subunits: x * 28600, His-tagged enzyme, SDS-PAGE [Streptomyces peucetius]
Molecular weight: 28600 Da [Streptomyces peucetius]
Cloning: expressed in Escherichia coli BL21(DE3) cells [Streptomyces peucetius]
Purification: immobilized Co2+-affinity column chromatography [Streptomyces peucetius]
Names used: CoaE [Streptomyces peucetius]; dephosphocoenzyme A [Streptomyces peucetius]

Gong, X.; Chen, X.; Yu, D.; Zhang, N.; Zhu, Z.; Niu, L.; Mao, Y.; Ge, H. Crystal structure of Legionella pneumophila dephospho-CoA kinase reveals a non-canonical conformation of P-loop (2014), J. Struct. Biol., 188, 233-239.
Organisms: Legionella pneumophila
Protein: coaE (Q5ZVH3)
Natural substrates and products: ATP + 3'-dephospho-CoA -> ADP + CoA
Crystal structure: apo-form and in complex with ATP, hanging drop vapor diffusion method, using 0.1 M sodium citrate (pH 5.6), 12% (w/v) PEG4000, and 18% (v/v) 2-propanol
Names used: DPCK

Vozza, A.; De Leonardis, F.; Paradies, E.; De Grassi, A.; Pierri, C.; Parisi, G.; Marobbio, C.; Lasorsa, F.; Muto, L.; Capobianco, L.; Dolce, V.; Raho, S.; Fiermonte, G. Biochemical characterization of a new mitochondrial transporter of dephosphocoenzyme A in Drosophila melanogaster (2017), Biochim. Biophys. Acta, 1858, 137-146 .
Organisms: Drosophila melanogaster
Protein: Dpck (Q9VI57)
Natural substrates and products: ATP + 3'-dephospho-CoA -> ADP + CoA
Function: metabolism (the enzyme DCPK catalyzes the final step in the biosynthesis of CoA); physiological function (in the cytosol, the monofunctional DPCK transforms dephospho-CoA to CoA)
Localisation: cytosol (cytosolic monofunctional DPCK)
Names used: cytosolic monofunctional DPCK; dephospho-coenzyme A kinase; DPCK

Hart, R.J.; Abraham, A.; Aly, A.S.I. Genetic characterization of coenzyme A biosynthesis reveals essential distinctive functions during malaria parasite development in blood and mosquito (2017), Front. Cell. Infect. Microbiol., 7, 260 .
Organisms: Plasmodium yoelii
Protein: A0A077Y9A9
Natural substrates and products: ATP + 3'-dephospho-CoA -> ADP + CoA
Function: evolution (all the eukaryotic-type enzymes of CoA de novo biosynthesis pathway are conserved in all Plasmodium species. Unlike mammalian cells and similar to bacteria, the PPAT and DPCK enzymes are encoded on two different genes and not on one gene that encodes a bifunctional protein); metabolism (conservation of CoA biosynthesis pathway in all malaria parasite species. A schematic representation of the canonical biosynthesis pathway of CoA from pantothenate with enzymes PanK (pantothenate kinase), PPCS (phosphopantothenylcysteine synthase), PPCDC (phosphopantothenylcysteine decarboxylase), PPAT (phosphopantetheine adenylyltransferase), and DPCK (dephospho-CoA kinase), respectively. In contrast to the first two enzymes of this pathway, the last two enzymes for CoA biosynthesis are essential for blood stage parasites); physiological function (the enzyme is involved in biosynthesis of CoA, an essential cofactor for all prokaryotes and eukaryotes to support a large number of metabolic processes including fatty acid biosynthesis and oxidation, as well as carbohydrate and amino acid metabolism. PPAT (phosphopantetheine adenylyltransferase), and DPCK (dephospho-CoA kinase) are essential for growth of blood stage parasites)
Variants: experiments to generate a single gene deletion of DPCK in Plasmodium yoelii 17X-NL parasites show that the inability to delete PyPPAT and PyDPCK is not due to a technical reason, nor the inability to access the gene loci, but due to a crucial role that both enzymes play in the growth and/or survival of blood stage parasites in mouse erythrocytes
Names used: dephospho-CoA kinase; DPCK

Nurkanto, A.; Jeelani, G.; Yamamoto, T.; Hishiki, T.; Naito, Y.; Suematsu, M.; Hashimoto, T.; Nozaki, T. Biochemical, metabolomic, and genetic analyses of dephospho coenzyme A kinase involved in coenzyme A biosynthesis in the human enteric parasite Entamoeba histolytica (2018), Front. Microbiol., 9, 2902 .
Organisms: Entamoeba histolytica
Protein: EHI_155780 (C4LWC7), EHI_040840 (C4MB67) (EHI_155780 (C4LWC7): clonal strain HM-1:IMSS cl 6 and G3 strains; EHI_040840 (C4MB67): clonal strain HM-1:IMSS cl 6 and G3 strains)
Natural substrates and products: ATP + 3'-dephospho-CoA -> ADP + CoA
Substrates and products: CTP + 3'-dephospho-CoA -> CDP + CoA (15.4% activity compared to ATP); CTP + 3'-dephospho-CoA -> CDP + CoA (7.3% activity compared to ATP); GTP + 3'-dephospho-CoA -> GDP + CoA (32.6% activity compared to ATP); GTP + 3'-dephospho-CoA -> GDP + CoA (33% activity compared to ATP); pantothenate is no substrate; TTP + 3'-dephospho-CoA -> TDP + CoA (24.1% activity compared to ATP); TTP + 3'-dephospho-CoA -> TDP + CoA (4.9% activity compared to ATP); UTP + 3'-dephospho-CoA -> UDP + CoA (2.6% activity compared to ATP); UTP + 3'-dephospho-CoA -> UDP + CoA (4.5% activity compared to ATP)
Metals and ions: Ca2+ (1.0% activity compared to Mg2+); Ca2+ (10.5% activity compared to Mg2+); Co2+ (28.3% activity compared to Mg2+); Co2+ (40.9% activity compared to Mg2+); Cu2+ (53.2% activity compared to Mg2+); Fe2+ (20.9% activity compared to Mg2+); Fe2+ (61.5% activity compared to Mg2+); Li+ (21.7% activity compared to Mg2+); Li+ (4.9% activity compared to Mg2+); Mg2+ (dependent on); Mn2+ (43.8% activity compared to Mg2+); Mn2+ (53.7% activity compared to Mg2+); EhDPCK1 and EhDPCK2 activities are Mg2+-dependent. Some cations (Zn2+ and Cu2+) can replace Mg2+ with relative activity higher than 50%. No activity is detected when Na+ or K+ are used instead of Mg2+; Ni2+ (23.0% activity compared to Mg2+); Ni2+ (45.2% activity compared to Mg2+); Zn2+ (76.9% activity compared to Mg2+); Zn2+ (78.3% activity compared to Mg2+)
Inhibitors (-): acetyl-CoA (inhibition at higher concentrations; inhibition at higher concentrations); CoA (inhibition at higher concentrations; inhibition at higher concentrations); malonyl-CoA (inhibition at higher concentrations; inhibition at higher concentrations)
KM: both ATP and dephospho-CoA exhibit hyperbolic saturation kinetics when assayed over the range of 0.004-0.128 mM dephospho-CoA in the presence of 0.10 mM ATP and in the range of 0.001-0.10 mM ATP substrate in the presence of 0.128 mM dephospho-CoA; 0.015 mM for ATP (pH 8.0, 37°C, isozyme Ehdpck2); 0.0196 mM for ATP (pH 8.0, 37°C, isozyme Ehdpck1); 0.0579 mM for 3'-dephospho-CoA (pH 8.0, 37°C, isozyme Ehdpck2); 0.114 mM for 3'-dephospho-CoA (pH 8.0, 37°C, isozyme Ehdpck1)
kcat: 0.96 s-1 for 3'-dephospho-CoA (pH 8.0, 37°C, isozyme Ehdpck2); 1.05 s-1 for ATP (pH 8.0, 37°C, isozyme Ehddpck2); 1.41 s-1 for ATP (pH 8.0, 37°C, isozyme Ehdpck1); 1.48 s-1 for 3'-dephospho-CoA (pH 8.0, 37°C, isozyme Ehdpck1)
kcat/KM: 12.98 mM-1 s-1 for 3'-dephospho-CoA (pH 8.0, 37°C, isozyme Ehdpck1); 16.58 mM-1 s-1 for 3'-dephospho-CoA (pH 8.0, 37°C, isozyme Ehdpck2); 70 mM-1 s-1 for ATP (pH 8.0, 37°C, isozyme Ehdpck2); 71.43 mM-1 s-1 for ATP (pH 8.0, 37°C, isozyme Ehdpck1)
Specific activity: 2.13 µmol/min/mg (purified recombinant isozyme Ehdpck1, pH 8.0, 37°C); 2.54 µmol/min/mg (purified recombinant isozyme Ehdpck2, pH 8.0, 37°C)
Function: intracellular metabolite extraction of wild-type expressing and silenced-mutant strain. DPCKs comprise three domains: the nucleotide-binding domain in parallel beta-sheet, the substrate-binding domain in alpha-helices, and the LID domain. All of these DPCK features are present in EhDPCK. Isozymes EhDPCK1 and 2 show striking similarity based on three-dimensional structure predicted by homology modeling, structural comparison of EhDPCK and its mammalian counterpart from mouse, overview
Localisation: cytosol; membrane; isozyme EhDPCK2 is located in both cytosol and organelles (or associated with the membrane)
Source tissue: trophozoite
Variants: generation of trophozoites of Ehdpck1 and Ehdpck2 gene-silenced strains. Ehdpck1 and Ehdpck2 gene-silenced strains show significant growth defect in normal growth medium. The level of growth inhibition by Ehdpck2 gene silencing is more severe compared to that by Ehdpck1 gene silencing
Subunits: x * 23100, recombinant enzyme, SDS-PAGE, plus 2.6 kDa corresponding to the His-tag; x * 23900, recombinant enzyme, SDS-PAGE, plus 2.6 kDa corresponding to the His-tag
pH optimum: 8 (assay at)
Temperature optimum: 37 °C (assay at)
Cloning: gene DCPK1, phylogenetic analysis, recombinant His-tagged isozyme expression in Escherichia coli strain BL21(DE3), quantitative real-time PCR enzyme expression analysis, HA-, Myc-, or FLAG-tagged isozyme EhDPCK1 cannot be expressed; gene DCPK2, recombinant His-tagged isozyme expression in Escherichia coli strain BL21(DE3), quantitative real-time PCR enzyme expression analysis, recombinant expression of HA-tagged EhDPCK2
Purification: recombinant His-tagged isozyme from Escherichia coli strain BL21(DE3) by nickel affinity chromatography and dialysis
Names used: dephospho coenzyme A kinase; dephospho-CoA kinase; DPCK; Dpck1; Dpck2; EhDPCK1; EhDPCK2